EC 3.1.3.53: [myosin-light-chain] phosphatase (BRENDA) (part 5 of 5)

Purification:
- by immunoprecipitation from primary thymocytes using anti-PP1a, anti-PP1b, anti-MYPT1 antibodies in combination with protein A-Sepharose slurry, myosin phosphatase subunits PP1b and MYPT1 coimmunoprecipitate with HDAC7; Mus musculus [Parra 2007]
- Flag MYPT1 using anti-Flag affinity chromatography, His tagged proteins by Ni-NTA chromatography; Rattus norvegicus [Koga 2007]
- GSH affinity chromatography; Homo sapiens [Khromov 2009]
- immobilized metal ion affinity chromatography (Ni2+); Homo sapiens [Mori 2009]
- KAMPPase, copurification of MLCPase and myosin light chain kinase activities, forming a multienzyme complex; Meleagris gallopavo [Sobieszek 1997]
- native enzyme 340fold by ion exchange and hydrophobic interaction chromatography; Physarum polycephalum [Okada 2010]
- native holoenzyme; Gallus gallus [Ito 1997, Langsetmo 2001]
- Ni2+-NTA-agarose column chromatography; Homo sapiens [Sharma 2008]
- of the native and recombinant proteins by immunoprecipitation; Mammalia [Okamoto 2006]
- of the recombinant peptides by chitin beads; Homo sapiens [Lee 2007]
- recombinant 130 kDa regulatory myosin-binding subunit, expressed in SF9 cells; Gallus gallus [Zhang 1997]
- recombinant 133 kDa myosin-binding subunit and 20 kDa regulatory subunit, expressed in Escherichia coli; Gallus gallus [Ito 1997]
- recombinant 18 kDa small subunit, expressed in Escherichia coli; Gallus gallus [Langsetmo 2001]
- recombinant heart-specific small regulatory subunit isoforms hHS-M21 A and B of MLCP; Homo sapiens [Arimura 2001]
- recombinant myosin-binding subunit of MLCP, expressed in SF9 cells; Rattus norvegicus [Niiro 2003]
- SMP-I, holoenzyme and 38 kDa catalytic subunit; Meleagris gallopavo [Pato 1983]
- SMP-IV, 2000-6133fold; Meleagris gallopavo [Pato 1988]
- SMPP-1M, subunits M110, M21 and PP1C catalytic subunit; Sus scrofa [Gailly 1996]

Application:
- dephosphorylation of myosin regulatory light-chain is essential for rapid recruitment or assembly of myosin II filaments, myosin phosphatase localizes to stress fibers depending on the activity of myosin II ATPase; Canis lupus familiaris [Watanabe 2007]
- phosphorylation of endogenous inhibitor proteins provides a mechanism for reciprocal coordination of kinase and phosphatase activities; Sus scrofa [Eto 2007]
- medicine (Ca2+-desensitizing hypoxic relaxation requires dephosphorylation of myosin phosphatase regulatory subunit); Sus scrofa [Wardle 2006]
- medicine (DMBS maintains epithelial integrity, loss of DMBS causes cell shape changes, loss of localization of the apical markers cadherin and increased accumulations of phospho-myosin regulatory light chain and F-actin, DMBS regulates the reorganization of cytoskeleton through down-regulation of myosin II, DMBS fits many of the criteria for a potential neoplastic type tumor suppressor gene); Drosophila melanogaster [Mitonaka 2007]
- medicine (MYPT1 is downregulated and switches to the splice variant isoform that codes for the COOH-terminal leucine zipper motif in the hypertension of pregnancy model. These changes in MP expression are prevented by treatment with the antihypertensive medicine hydralazine. Early and effective treatment of hypertension during pregnancy may be able to reverse some of the adverse effects on uterine perfusion and fetal development in this disease); Rattus norvegicus [Lu 2008]
- medicine (congestive heart failure is associated with a decrease in the COOH-terminus leucine zipper and the myosin targeting subunit of MLPC expression); Homo sapiens [Ogut 2008]
- medicine (in response to portal hypertension, abundance of MYPT 1 subunit is significantly reduced and switches to the leucine-zipper positive isoform); Rattus norvegicus [Payne 2004]
- medicine (myosin light chain phosphatase pathway is critical in regulating in vivo myofibroblast differentiation during wound healing and fibrocontractive diseases); Rattus norvegicus [Tomasek 2006]
- medicine (the expression of isovariants PPP1R12A, PPP1R12BLZ+, PPP1R16A and PPP1R16B mRNA is reduced in late pregnancy (not-in-labor) relative to non-pregnancy. PPP1R12ALZ+ and PPP1R12ALZ- mRNA levels are similar in the non-pregnant and pregnant not-in-labor groups. There is a further reduction in the uterine expression of PPP1R12ALZ+, PPP1R12CLZ+ and PPP1R12ALZ- mRNA with labor relative to the pregnant not-in-labor group. PPP1R12A, PPP1R12BLZ+, PPP1R16A and PPP1R16B mRNA levels are invariant between the not in labor and in-labor groups); Homo sapiens [Lartey 2016]
- medicine (upon induction of congestive heart failure, left ventricular function is reduced to about 30% with concomitant decrease in sensitivity to 8-Br-+cGMP and expression of leucine-zipper positive isoform of MYPT 1 subunit); Rattus norvegicus [Karim 2004]

Names used:
- [myosin-light-chain] phosphatase; Mammalia, Rattus norvegicus [Okamoto 2006, Tomasek 2006]
- DMBS (Drosophila homolog of MBS); Drosophila melanogaster [Mitonaka 2007]
- flapwing; Drosophila melanogaster [Valencia-Exposito 2016]
- flw; Drosophila melanogaster [Valencia-Exposito 2016]
- HEK-293 cell; Homo sapiens [Ryan 2013]
- MBS (myosin binding subunit of myosin light chain phosphatase); Homo sapiens [Sharma 2008]
- MBS (myosin-binding subunit); Drosophila melanogaster [Mitonaka 2007, Kirchner 2007]
- mLC phosphatase; Rattus norvegicus, Homo sapiens [Koga 2007, Ogut 2008, Shichi 2010, Kim 2012]
- MLCP; Rattus norvegicus, Drosophila melanogaster, Homo sapiens, Oryctolagus cuniculus, Canis lupus familiaris, Sus scrofa [Jeon 2007, Mitonaka 2007, Kirchner 2007, Lee 2007, Azam 2007, Watanabe 2007, Koga 2007, Eto 2007, Tomasek 2006, Mizuno 2008, Sharma 2008, Wang 2009, Ogut 2008, Ratz 2009, Borman 2009, Cole 2011, Shichi 2010, Kim 2012]
- MP; Rattus norvegicus, Mammalia [Lu 2008, Okamoto 2006]
- MYL phosphatase; Drosophila melanogaster [Majumder 2012]
- MYLP; Drosophila melanogaster [Majumder 2012]
- myosin light chain phosphatase; Rattus norvegicus, Drosophila melanogaster, Homo sapiens, Oryctolagus cuniculus, Canis lupus familiaris, Sus scrofa [Jeon 2007, Mitonaka 2007, Kirchner 2007, Lee 2007, Azam 2007, Watanabe 2007, Koga 2007, Eto 2007, Mizuno 2008, Ogut 2008, Ratz 2009, Borman 2009, Khromov 2009, Cole 2011, Shichi 2010]
- myosin phosphatase; Rattus norvegicus, Mammalia, Mus musculus, Oryctolagus cuniculus, Canis lupus familiaris, Sus scrofa, Homo sapiens, Meleagris gallopavo, Danio rerio [Lu 2008, Okamoto 2006, Jeon 2007, Parra 2007, Azam 2007, Watanabe 2007, Eto 2007, Sharma 2008, Wang 2009, Webb 2009, Kiss 2008, Umeda 2008, Mori 2009, Matsumura 2011, Scotto-Lavino 2010, Lee 2012, Jayashankar 2013]
- myosin phosphatase target subunit 1; Mus musculus [Qiao 2014]
- myosin phosphatase targeting subunit 1; Homo sapiens, Mus musculus [Iwasaki 2013]
- myosin-targeting protein 1; Oryctolagus cuniculus, Canis lupus familiaris [Azam 2007, Watanabe 2007]
- MYPT1; Rattus norvegicus, Mus musculus, Oryctolagus cuniculus, Canis lupus familiaris, Sus scrofa, Homo sapiens, Gallus gallus [Lu 2008, Jeon 2007, Parra 2007, Azam 2007, Watanabe 2007, Koga 2007, Eto 2007, Lee 2012, Qiao 2014, Iwasaki 2013, Sutherland 2016]
- MYPT1 (the targeting subunit of MLCP); Homo sapiens [Lee 2007]
- MYPT1-pT853 (myosin light-chain phosphatase-targeting subunit at Thr853); Oryctolagus cuniculus [Ratz 2009]
- MYTP 1 (myosin phosphatase target subunit); Mammalia [Matsumura 2007]
- plasmodial phosphatase; Physarum polycephalum [Okada 2010]
- PP1; Mus musculus [Parra 2007]
- PP1beta; Drosophila melanogaster [Sun 2011]
- PPP1R12A; Rattus norvegicus, Gallus gallus, Homo sapiens, Mus musculus [Sutherland 2016, Horvath 2018]
- protein phosphatase 1beta; Drosophila melanogaster [Sun 2011]
- SMPP-1M; Oryctolagus cuniculus [Borman 2009]

References:
[Sobieszek 1997] Sobieszek, A.; Borkowski, J.; Babiychuk, V.S. Purification and characterization of a smooth muscle myosin light chain kinase-phosphatase complex (1997), J. Biol. Chem., 272, 7034-7041.
[Pato 1983] Pato, M.D.; Adelstein, R.S. Purification and characterization of a multisubunit phosphatase from turkey gizzard smooth muscle. The effect of calmodulin binding to myosin light chain kinase on dephosphorylation (1983), J. Biol. Chem., 258, 7047-7054.
[Pato 1988] Pato, M.D.; Kerc, E. Purification of smooth muscle myosin phosphatase from turkey gizzard (1988), Methods Enzymol., 159, 446-453.
[Zhang 1997] Zhang, Y.; Mabuchi, K.; Tao, T. Expression in insect cells and characterization of the 110 kDa anchoring subunit of myosin light chain phosphatase (1997), Biochim. Biophys. Acta, 1343, 51-58.
[Ito 1997] Ito, M.; Feng, J.; Tsujino, S.; Inagaki, N.; Inagaki, M.; Tanaka, J.; Ichikawa, K.; Hartshorne, D.J.; Nakano, T. Interaction of smooth muscle myosin phosphatase with phospholipids (1997), Biochemistry, 36, 7607-7614.
[Gailly 1996] Gailly, P.; Wu, X.; Haystead, T.A.J.; Somlyo, A.P.; Cohen, P.T.W.; Cohen, P.; Somlyo, A.V. Regions of the 110-kDa regulatory subunit M110 required for regulation of myosin-light-chain-phosphatase activity in smooth muscle (1996), Eur. J. Biochem., 239, 326-332.
[Langsetmo 2001] Langsetmo, K.; Stafford, W.F., 3rd; Mabuchi, K.; Tao, T. Recombinant small subunit of smooth muscle myosin light chain phosphatase. Molecular properties and interactions with the targeting subunit (2001), J. Biol. Chem., 276, 34318-34322.
[Niiro 2003] Niiro, N.; Koga, Y.; Ikebe, M. Agonist-induced changes in the phosphorylation of the myosin-binding subunit of myosin light chain phosphatase and CPI17, two regulatory factors of myosin light chain phosphatase, in smooth muscle (2003), Biochem. J., 369, 117-128.
[Arimura 2001] Arimura, T.; Suematsu, N.; Zhou, Y.B.; Nishimura, J.; Satoh, S.; Takeshita, A.; Kanaide, H.; Kimura, A. Identification, characterization, and functional analysis of heart-specific myosin light chain phosphatase small subunit (2001), J. Biol. Chem., 276, 6073-6082.
[Payne 2004] Payne, M.C.; Zhang, H.Y.; Shirasawa, Y.; Koga, Y.; Ikebe, M.; Benoit, J.N.; Fisher, S.A. Dynamic changes in expression of myosin phosphatase in a model of portal hypertension (2004), Am. J. Physiol., 286, H1801-H1810.
[Karim 2004] Karim, S.M.; Rhee, A.Y.; Given, A.M.; Faulx, M.D.; Hoit, B.D.; Brozovich, F.V. Vascular reactivity in heart failure: role of myosin light chain phosphatase (2004), Circ. Res., 95, 612-618.
[Wardle 2006] Wardle, R.L.; Gu, M.; Ishida, Y.; Paul, R.J. Ca2+-desensitizing hypoxic vasorelaxation: pivotal role for the myosin binding subunit of myosin phosphatase (MYPT1) in porcine coronary artery (2006), J. Physiol., 572, 259-267.
[Lu 2008] Lu, Y.; Zhang, H.; Gokina, N.I.; Mandala, M.; Sato, O.; Ikebe, M.; Osol, G.; Fisher, S.A. Uterine artery myosin phosphatase isoform switching and increased sensitivity to SNP in a rat L-NAME model of hypertension of pregnancy (2008), Am. J. Physiol. Cell Physiol., 294, C564-C571.
[Matsumura 2007] Matsumura, F.; Hartshorne, D.J. Myosin phosphatase target subunit: Many roles in cell function (2007), Biochem. Biophys. Res. Commun., 369, 149-56.
[Okamoto 2006] Okamoto, R.; Kato, T.; Mizoguchi, A.; Takahashi, N.; Nakakuki, T.; Mizutani, H.; Isaka, N.; Imanaka-Yoshida, K.; Kaibuchi, K.; Lu, Z.; Mabuchi, K.; Tao, T.; Hartshorne, D.J.; Nakano, T.; Ito, M. Characterization and function of MYPT2, a target subunit of myosin phosphatase in heart (2006), Cell. Signal., 18, 1408-1416.
[Jeon 2007] Jeon, S.B.; Kim, G.; Kim, J.I.; Seok, Y.M.; Kim, S.H.; Suk, K.; Shin, H.M.; Lee, Y.H.; Kim, I.K. Flavone inhibits vascular contraction by decreasing phosphorylation of the myosin phosphatase target subunit (2007), Clin. Exp. Pharmacol. Physiol., 34, 1116-1120.
[Mitonaka 2007] Mitonaka, T.; Muramatsu, Y.; Sugiyama, S.; Mizuno, T.; Nishida, Y. Essential roles of myosin phosphatase in the maintenance of epithelial cell integrity of Drosophila imaginal disc cells (2007), Dev. Biol., 309, 78-86.
[Parra 2007] Parra, M.; Mahmoudi, T.; Verdin, E. Myosin phosphatase dephosphorylates HDAC7, controls its nucleocytoplasmic shuttling, and inhibits apoptosis in thymocytes (2007), Genes Dev., 21, 638-643.
[Kirchner 2007] Kirchner, J.; Gross, S.; Bennett, D.; Alphey, L. The nonmuscle myosin phosphatase PP1beta (flapwing) negatively regulates Jun N-terminal kinase in wing imaginal discs of Drosophila (2007), Genetics, 175, 1741-1749.
[Lee 2007] Lee, E.; Hayes, D.B.; Langsetmo, K.; Sundberg, E.J.; Tao, T.C. Interactions between the leucine-zipper motif of cGMP-dependent protein kinase and the C-terminal region of the targeting subunit of myosin light chain phosphatase (2007), J. Mol. Biol., 373, 1198-1212.
[Azam 2007] Azam, M.A.; Yoshioka, K.; Ohkura, S.; Takuwa, N.; Sugimoto, N.; Sato, K.; Takuwa, Y. Ca2+-independent, inhibitory effects of cyclic adenosine 5-monophosphate on Ca2+ regulation of phosphoinositide 3-kinase C2alpha, Rho, and myosin phosphatase in vascular smooth muscle (2007), J. Pharmacol. Exp. Ther., 320, 907-916.
[Watanabe 2007] Watanabe, T.; Hosoya, H.; Yonemura, S. Regulation of myosin II dynamics by phosphorylation and dephosphorylation of its light chain in epithelial cells (2007), Mol. Biol. Cell, 18, 605-616.
[Koga 2007] Koga, Y.; Ikebe, M. A novel regulatory mechanism of myosin light chain phosphorylation via binding of 14-3-3 to myosin phosphatase (2007), Mol. Biol. Cell, 19, 1062-1071.
[Eto 2007] Eto, M.; Kitazawa, T.; Matsuzawa, F.; Aikawa, S.; Kirkbride, J.A.; Isozumi, N.; Nishimura, Y.; Brautigan, D.L.; Ohki, S. Phosphorylation-induced conformational switching of CPI-17 produces a potent myosin phosphatase inhibitor (2007), Structure, 15, 1591-1602.
[Tomasek 2006] Tomasek, J.J.; Vaughan, M.B.; Kropp, B.P.; Gabbiani, G.; Martin, M.D.; Haaksma, C.J.; Hinz, B. Contraction of myofibroblasts in granulation tissue is dependent on Rho/Rho kinase/myosin light chain phosphatase activity (2006), Wound Repair Regen., 14, 313-320.
[Mizuno 2008] Mizuno, Y.; Isotani, E.; Huang, J.; Ding, H.; Stull, J.T.; Kamm, K.E. Myosin light chain kinase activation and calcium sensitization in smooth muscle in vivo (2008), Am. J. Physiol. Cell Physiol., 295, C358-C364.
[Sharma 2008] Sharma, A.K.; Zhou, G.P.; Kupferman, J.; Surks, H.K.; Christensen, E.N.; Chou, J.J.; Mendelsohn, M.E.; Rigby, A.C. Probing the interaction between the coiled-coil leucine zipper of cGMP-dependent protein kinase Ialpha and the C-terminus of the myosin binding subunit of the myosin light chain phosphatase (2008), J. Biol. Chem., 283, 32860-32869.
[Wang 2009] Wang, Y.; Zheng, X.R.; Riddick, N.; Bryden, M.; Baur, W.; Zhang, X.; Surks, H.K. ROCK isoform regulation of myosin phosphatase and contractility in vascular smooth muscle cells (2009), Circ. Res., 104, 531-540.
[Ogut 2008] Ogut, O.; Brozovich, F.V. The potential role of MLC phosphatase and MAPK signalling in the pathogenesis of vascular dysfunction in heart failure (2008), J. Cell. Mol. Med., 12, 2158-2164.
[Ratz 2009] Ratz, P.H.; Miner, A.S. Role of protein kinase Czeta and calcium entry in KCl-induced vascular smooth muscle calcium sensitization and feedback control of cellular calcium levels (2009), J. Pharmacol. Exp. Ther., 328, 399-408.
[Borman 2009] Borman, M.A.; Freed, T.A.; Haystead, T.A.; Macdonald, J.A. The role of the calponin homology domain of smoothelin-like 1 (SMTNL1) in myosin phosphatase inhibition and smooth muscle contraction (2009), Mol. Cell. Biochem., 327, 93-100.
[Webb 2009] Webb, J.D.; Muranyi, A.; Pugh, C.W.; Ratcliffe, P.J.; Coleman, M.L. MYPT1, the targeting subunit of smooth-muscle myosin phosphatase, is a substrate for the asparaginyl hydroxylase factor inhibiting hypoxia-inducible factor (FIH) (2009), Biochem. J., 420, 327-333.
[Kiss 2008] Kiss, A.; Lontay, B.; Becsi, B.; Markasz, L.; Olah, E.; Gergely, P.; Erdodi, F. Myosin phosphatase interacts with and dephosphorylates the retinoblastoma protein in THP-1 leukemic cells: its inhibition is involved in the attenuation of daunorubicin-induced cell death by calyculin-A (2008), Cell. Signal., 20, 2059-2070.
[Umeda 2008] Umeda, D.; Yamada, K.; Tachibana, H. H89 (N-[2-(p-bromocinnamylamino)ethyl]-5-isoquinolinesulfonamide) induces reduction of myosin regulatory light chain phosphorylation and inhibits cell proliferation (2008), Eur. J. Pharmacol., 590, 61-66.
[Khromov 2009] Khromov, A.; Choudhury, N.; Stevenson, A.S.; Somlyo, A.V.; Eto, M. Phosphorylation-dependent autoinhibition of myosin light chain phosphatase accounts for Ca2+ sensitization force of smooth muscle contraction (2009), J. Biol. Chem., 284, 21569-21579.
[Mori 2009] Mori, S.; Iwaoka, R.; Eto, M.; Ohki, S. Solution structure of the inhibitory phosphorylation domain of myosin phosphatase targeting subunit 1 (2009), Proteins, 77, 732-735.
[Cole 2011] Cole, W.C.; Welsh, D.G. Role of myosin light chain kinase and myosin light chain phosphatase in the resistance arterial myogenic response to intravascular pressure (2011), Arch. Biochem. Biophys., 510, 160-173.
[Matsumura 2011] Matsumura, F.; Yamakita, Y.; Yamashiro, S. Myosin light chain kinases and phosphatase in mitosis and cytokinesis (2011), Arch. Biochem. Biophys., 510, 76-82.
[Okada 2010] Okada, C.; Nakamura, A.; Tomioka, S.; Kohama, K.; Kaneko, T.S. Purification and characterization of the plasmodial phosphatase that hydrolyses the phosphorylated light chain of Physarum myosin II from Physarum polycephalum (2010), Cell Biol. Int., 34, 827-835.
[Sun 2011] Sun, Y.; Yan, Y.; Denef, N.; Schuepbach, T. Regulation of somatic myosin activity by protein phosphatase 1beta controls Drosophila oocyte polarization (2011), Development, 138, 1991-2001.
[Shichi 2010] Shichi, D.; Arimura, T.; Ishikawa, T.; Kimura, A. Heart-specific small subunit of myosin light chain phosphatase activates rho-associated kinase and regulates phosphorylation of myosin phosphatase target subunit 1 (2010), J. Biol. Chem., 285, 33680-33690.
[Scotto-Lavino 2010] Scotto-Lavino, E.; Garcia-Diaz, M.; Du, G.; Frohman, M.A. Basis for the isoform-specific interaction of myosin phosphatase subunits protein phosphatase 1c beta and myosin phosphatase targeting subunit 1 (2010), J. Biol. Chem., 285, 6419-6424.
[Kim 2012] Kim, K.M.; Csortos, C.; Czikora, I.; Fulton, D.; Umapathy, N.S.; Olah, G.; Verin, A.D. Molecular characterization of myosin phosphatase in endothelium (2012), J. Cell. Physiol., 227, 1701-1708.
[Lee 2012] Lee, J.H.; Palaia, T.; Ragolia, L. Impaired insulin-stimulated myosin phosphatase Rho-interacting protein signaling in diabetic Goto-Kakizaki vascular smooth muscle cells (2012), Am. J. Physiol. Cell Physiol., 302, C1371-C1381.
[Ryan 2013] Ryan, T.; Shelton, M.; Lambert, J.P.; Malecova, B.; Boisvenue, S.; Ruel, M.; Figeys, D.; Puri, P.L.; Skerjanc, I.S. Myosin phosphatase modulates the cardiac cell fate by regulating the subcellular localization of Nkx2.5 in a Wnt/Rho-associated protein kinase-dependent pathway (2013), Circ. Res., 112, 257-266.
[Majumder 2012] Majumder, P.; Aranjuez, G.; Amick, J.; McDonald, J.A. Par-1 controls myosin-II activity through myosin phosphatase to regulate border cell migration (2012), Curr. Biol., 22, 363-372.
[Qiao 2014] Qiao, Y.N.; He, W.Q.; Chen, C.P.; Zhang, C.H.; Zhao, W.; Wang, P.; Zhang, L.; Wu, Y.Z.; Yang, X.; Peng, Y.J.; Gao, J.M.; Kamm, K.E.; Stull, J.T.; Zhu, M.S. Myosin phosphatase target subunit 1 (MYPT1) regulates the contraction and relaxation of vascular smooth muscle and maintains blood pressure (2014), J. Biol. Chem., 289, 22512-22523.
[Iwasaki 2013] Iwasaki, T.; Katayama, T.; Kohama, K.; Endo, Y.; Sawasaki, T. Myosin phosphatase is inactivated by caspase-3 cleavage and phosphorylation of myosin phosphatase targeting subunit 1 during apoptosis (2013), Mol. Biol. Cell, 24, 748-756.
[Jayashankar 2013] Jayashankar, V.; Nguyen, M.J.; Carr, B.W.; Zheng, D.C.; Rosales, J.B.; Rosales, J.B.; Weiser, D.C. Protein phosphatase 1 beta paralogs encode the zebrafish myosin phosphatase catalytic subunit (2013), PLoS ONE, 8, e75766.
[Sutherland 2016] Sutherland, C.; MacDonald, J.A.; Walsh, M.P. Analysis of phosphorylation of the myosin-targeting subunit of myosin light chain phosphatase by Phos-tag SDS-PAGE (2016), Am. J. Physiol. Cell Physiol., 310, C681-C691 .
[Horvath 2018] Horvath, D.; Sipos, A.; Major, E.; Konya, Z.; Batori, R.; Dedinszki, D.; Szoell Si, A.; Tamas, I.; Ivan, J.; Kiss, A.; Erd di, F.; Lontay, B. Myosin phosphatase accelerates cutaneous wound healing by regulating migration and differentiation of epidermal keratinocytes via Akt signaling pathway in human and murine skin (2018), Biochim. Biophys. Acta, 1864, 3268-3280 .
[Valencia-Exposito 2016] Valencia-Exposito, A.; Grosheva, I.; Miguez, D.G.; Gonzalez-Reyes, A.; Martin-Bermudo, M.D. Myosin light-chain phosphatase regulates basal actomyosin oscillations during morphogenesis (2016), Nat. Commun., 7, 10746 .
[Lartey 2016] Lartey, J.; Taggart, J.; Robson, S.; Taggart, M. Altered expression of human smooth muscle myosin phosphatase targeting (MYPT) isovariants with pregnancy and labor (2016), PLoS ONE, 11, e0164352 .